foxn1 (ZFIN:ZDB-GENE-021008-1)
GO-CAM causal activity model. Organism: Danio rerio.

Annotated activities:
- foxn1 acts causally upstream of or within thymus development [PMID 19559469]
- foxn1 has transcription cis-regulatory region binding; input mcm2 [PMID 23213226]